Interleukin-6-mIL6R-mIL6ST receptor-ligand classical signalling complex
Organism: Homo sapiens
Complex Portal accession: CPX-623
Also called: BSF-2-gp80-gp130 complex; CDF-CD126-CD130 complex; IL6-receptor complex; IL6-CD126-CD130 receptor complex; IL6-gp80-gp130 complex; IL6-IL-6RA-gp130 complex; IL6 classical signalling complex; IL6 anti-inflammatory signalling complex
Assembly: Heterohexamer

Symmetrical 2:2:2 complex formed on the binding of interleukin-6 (IL6) to the IL6 specific alpha receptor (IL6R) and the signal transducing component, IL6ST (glycoprotein 130, gp130). IL6 binds to IL6R with low affinity but the IL6:IL6R dimer binds to IL6ST with high affinity resulting in trimer formation. A hexameric complex is formed upon the interaction between IL6 of one trimer and the D1 domain on site-3 of IL6ST of the other trimer. IL6R exists as soluble (sIL6R) and membrane bound mIL6R, and complex formation results in the induction of either a pro-inflammatory trans-signalling pathway (CPX-8967), or a classical anti-inflammatory signalling cascade (CPX-623, this complex) leading to protective and regenerative outcomes, respectively. Ligand-receptor assembly results in the formation of the complete complex, inducing the transphosphorylation of IL6ST-associated JAK1/2 and TYK2 molecules as well as phosphorylation of the cytoplasmic tails of the IL6ST receptor. Phosphorylated STAT3 dissociates from the receptors, dimerize and translocate into the nucleus where they induce the transcription of IL6 target genes. IL6-induced trans- and classical signalling is indifferent in canonical intracellular JAK-STAT pathway, but trans-signalling is considered to be the more potent of the two. The ratio of mIL6R to IL6ST on a cell's surface decides how trans- and classical signalling are sensed by a cell. IL6 is a pleiotropic cytokine involved in regulating inflammatory responses as well as co-ordinating developmental, metabolic and neuronal processes. Plays an essential role in B-cell differentiation and modulation of acute-phase responses. Involved in lymphocyte and monocyte differentiation. Acts on B-cells, T-cells, hepatocytes, hematopoietic progenitor cells and cells of the CNS. Dysregulation of the IL6 signalling pathway and in particular JAK1/STAT3 activity is associated with diseases such as Rheumatoid arthritis (RA), inflammatory bowel disease (IBD), and various cancers. The IL6/JAK/STAT3 signalling pathway is aberrantly overactive in patients with chronic inflammatory conditions and in those with haematopoietic malignancies or solid tumours, and targeting components of the IL6/JAK/STAT3 pathway has been shown to inhibit growth of tumour cells and relieve immunosuppression in the tumour microenvironment.

Properties: IL6 is composed of four-helical bundles linked by loops formed by a disulphide bond and an additional mini-helix. The four helices are arranged in an up-up-down-down fashion such that helices A and B run in the same direction and are linked by a long loop while C and D run in the opposite direction and are linked by a short loop. IL6 contains three binding sites, with site-1 responsible for IL6R binding, site-2 for the first IL6ST molecule and site-3, the second IL6ST molecule. Catalytic activity resides with five tyrosine residues (Tyr-759, Tyr-767, Tyr-814, Tyr-905, and Tyr-915) on the cytoplasmic tail of IL6ST. Phosphorylated IL6ST serves as a docking site for STAT1 and STAT3 that are in turn phosphorylated by the JAKs at Tyr-701 and Tyr-705, respectively.

Gene Ontology: transmembrane receptor protein tyrosine kinase activity (GO:0004714); plasma membrane (GO:0005886); protein tyrosine kinase activity (GO:0004713); JAK-STAT cascade (GO:0007259); interleukin-6-mediated signaling pathway (GO:0070102); interleukin-6 receptor activity (GO:0004915); interleukin-6 receptor complex (GO:0005896)

Components:
- IL6 (Interleukin-6, UniProt P05231), 2 copies
- IL6R processed chain (Interleukin-6 receptor subunit alpha, UniProt P08887-PRO_0000010895), 2 copies
- IL6ST (Interleukin-6 receptor subunit beta, UniProt P40189), 2 copies

Disease: Hepatocellular adenoma [EFO:0000762]: A benign epithelial neoplasm arising from the hepatocytes. Grossly, it appears as a soft, round mass which often contains areas of hemorrhage and necrosis. Morphologically, the neoplastic cells resemble normal hepatocytes and form plates separated by sinusoids. Most patients have a history of contraceptive or anabolic steroids use.; Cancer [MONDO:0004992]: A tumor composed of atypical neoplastic, often pleomorphic cells that invade other tissues. Malignant neoplasms often metastasize to distant anatomic sites and may recur after excision. Several solid tumours and hematologic malignancies have been linked to the activation of JAK/STAT signalling.
Reactome: R-HSA-1112548
Evidence: biological system reconstruction evidence based on inference from background scientific knowledge used in manual assertion (ECO:0005547)
References: PMID 30267440, PMID 29405201, PMID 32920514, PMID 33786327, PMID 36930708, PMID 35371975, PMID 12829785, PMID 12461182, PMID 9118960, PMID 37069261, PMID 31101051